Pathway: fatty acid beta-oxidation
Organism: Caenorhabditis elegans

Class: Lipid metabolism

Member: Probable 3-hydroxyacyl-CoA dehydrogenase B0272.3, gene B0272.3, UniProt P41938, EC 1.1.1.35
  a (3S)-3-hydroxyacyl-CoA + NAD(+) = a 3-oxoacyl-CoA + NADH + H(+) [RHEA:22432]
  Location: Mitochondrion matrix
Member: Probable 3-hydroxyacyl-CoA dehydrogenase F54C8.1, gene F54C8.1, UniProt P34439, EC 1.1.1.35
  a (3S)-3-hydroxyacyl-CoA + NAD(+) = a 3-oxoacyl-CoA + NADH + H(+) [RHEA:22432]
  Location: Mitochondrion matrix
Member: Probable enoyl-CoA hydratase, mitochondrial, gene ech-6, UniProt P34559, EC 4.2.1.17
  a (3S)-3-hydroxyacyl-CoA = a (2E)-enoyl-CoA + H2O [RHEA:16105]
  a 4-saturated-(3S)-3-hydroxyacyl-CoA = a (3E)-enoyl-CoA + H2O [RHEA:20724]
  Location: Mitochondrion matrix
Member: Probable 3-ketoacyl-CoA thiolase, gene hadb-1, UniProt P34255, EC 2.3.1.16
  an acyl-CoA + acetyl-CoA = a 3-oxoacyl-CoA + CoA [RHEA:21564]
  Location: Mitochondrion
  Evidence for the pathway: by similarity
